Organism: Homo sapiens

Regulation collected from pathway and interaction resources:
Signalling regulators without a cited paper, each activates [this gene product]: GNA11 [SPIKE]; IFNG, IL1B, MAPK1, MAPK3, PLA2G4A, PLCG1, PLCG2, PRKCB, PRKCE, PRKCG, PTH, TNF [Wang]; PRKACA [KEGG]; PRKCA, PRKCD [KEGG, Wang]
Signalling regulators without a cited paper, each inhibits [this gene product]: SFTPA2 [Wang]
AR (Androgen receptor) regulates transcription of [this gene product] [HTRIdb; PMID 20610535]
SREBF2 (Sterol regulatory element-binding protein 2) induces transcription of [this gene product] [ExTRI, NTNU.Curated, TFactS, DoRothEA confidence D; PMID 15450207]
Small molecules without a cited paper, each acts on [this gene product]: 36462 [CancerDrugsDB]
Binding partners, no direction known: [this gene product] [BioGRID, HuRI; PMID 15385540]

Intercellular roles and location: ecm, intracellular, plasma membrane, receptor, transmembrane

Target: PLA2G6
Identifier: O60733
Protein name: 85/88 kDa calcium-independent phospholipase A2